RHEA:25500: terpinolene synthase

Enzyme classification: EC 4.2.3.113, terpinolene synthase
Equation: (2E)-geranyl diphosphate = terpinolene + diphosphate
Left side:
- (2E)-geranyl diphosphate [geranyl diphosphate(3−)]: CHEBI:58057; formula C10H17O7P2, charge -3; SMILES CC(C)=CCC/C(C)=C/COP(=O)([O-])OP(=O)([O-])[O-]
Right side:
- terpinolene: CHEBI:9457; formula C10H16, charge 0; SMILES CC1=CCC(=C(C)C)CC1
- diphosphate [diphosphate(3−)]: CHEBI:33019; formula HO7P2, charge -3; SMILES O=P([O-])([O-])OP(=O)([O-])O
Reaction SMILES (left to right): CC(C)=CCC/C(C)=C/COP(=O)([O-])OP(=O)([O-])[O-]>>CC1=CCC(=C(C)C)CC1.O=P([O-])([O-])OP(=O)([O-])O
Status: approved, chemically balanced.
Cross-references: MetaCyc RXN-5108; KEGG R02010

Enzymes curated in Swiss-Prot (20 proteins, 11 organisms):
- Abies grandis (Grand fir) (Pinus grandis): ag9, Terpinolene synthase, chloroplastic (Q9M7D0; experimental; PMID:10441373)
- Cannabis sativa (Hemp) (Marijuana): TPS5FN, Myrcene synthase TPS5FN (A0A1V0QSG0; physiological direction left-to-right; experimental; PMID:28355238); TPS1, (-)-limonene synthase TPS1, chloroplastic (A7IZZ1; physiological direction left-to-right; experimental; PMID:31138625)
- Coffea arabica (Arabian coffee): TPS1, Limonene synthase, chloroplastic (A0A6P6W6H5; physiological direction left-to-right; experimental; PMID:23398891)
- Hedychium coronarium (White butterfly ginger-lily): TPS7, Monoterpene synthase 7, chloroplastic (W6HUT3; physiological direction left-to-right; experimental; PMID:25056927)
- Ocimum basilicum (Sweet basil): TES, Terpinolene synthase, chloroplastic (Q5SBP0; experimental; PMID:15516500)
- Origanum vulgare (Wild marjoram): TPS4, Bicyclo-germacrene synthase (E2E2N7; physiological direction left-to-right; experimental; PMID:20419468)
- Pinus banksiana (Jack pine) (Pinus divaricata): TPS-Aterp, Alpha terpineol synthase, chloroplastic (R9QMR5; physiological direction left-to-right; experimental; PMID:23679205); TPS-(+)3car1, (+)-3-carene synthase 1, chloroplastic (R9QMW4; physiological direction left-to-right; experimental; PMID:23679205)
- Pinus contorta (Shore pine) (Lodgepole pine): TPS-(+)3car1, (+)-3-carene synthase 1, chloroplastic (R9QMW8; physiological direction left-to-right; experimental; PMID:23679205)
- Solanum habrochaites (Wild tomato) (Lycopersicon hirsutum): TPS9, Terpene synthase 9 (G8H5M7; physiological direction left-to-right; experimental; PMID:21818683); TPS12, Sesquiterpene synthase 12 (G8H5M8; physiological direction left-to-right; experimental; PMID:21818683); TPS17, Terpene synthase 17 (G8H5N0; physiological direction left-to-right; experimental; PMID:21818683); TPS14b, Sesquiterpene synthase 14b (G8H5N1; physiological direction left-to-right; experimental; PMID:21818683)
- Solanum lycopersicum (Tomato) (Lycopersicon esculentum): TPS12, Sesquiterpene synthase 12 (D5KXD2; physiological direction left-to-right; experimental; PMID:21818683); TPS17, Terpene synthase 17 (G5CV52; physiological direction left-to-right; experimental; PMID:21818683); TPS9, Sesquiterpene synthase 9 (O64961; physiological direction left-to-right; experimental; PMID:21818683)
- Zea mays (Maize): TPS26, Alpha-terpineol synthase, chloroplastic (A0A1D6LTV0; physiological direction left-to-right; experimental; PMID:18218975); TPS11, (S)-beta-macrocarpene synthase (Q1EG72; physiological direction left-to-right; experimental; PMID:18524777); TPS6, (S)-beta-macrocarpene synthase (Q5GJ60; physiological direction left-to-right; experimental; PMID:18524777)

Literature: PMID:38513909, PMID:20419468, PMID:10441373, PMID:12602896, PMID:15921711, PMID:15516500, PMID:17662687
